INHBC (Homo sapiens): relations recorded in Comparative Toxicogenomics Database
This database curates links between chemicals and genes. Its gene-to-gene pairs are inferred by rule, often only because both genes are linked to the same chemical, so the cited papers may not show a direct effect.

INHBC has its expression controlled by INS [PMID 28628672].
INHBC is affected by 3-isobutyl-1-methyl-7H-xanthine [PMID 28628672]; 3-methylcholanthrene [PMID 20348232]; Arsenic [PMID 24675094]; CGP 52608 [PMID 28238834]; Calcimycin [PMID 21331654]; Fulvic acid [PMID 21331654]; O-methyleugenol [PMID 32234424]; S-(1,2-dichlorovinyl)-L-cysteine [PMID 35811015]; Zinc deficiency [PMID 18356318]; all-trans-retinoic acid [PMID 16249480]; benzo[a]pyrene [PMID 19770486, 22316170, 27901495, 32234424]; bisphenol A [PMID 28628672, 30903817, 31601247]; copper(II) sulfate [PMID 19549813]; cyclosporin A [PMID 20106945, 25562108]; dexamethasone [PMID 28628672]; fulvestrant [PMID 31601247]; indometacin [PMID 28628672]; perfluorononanoic acid [PMID 32588087]; phorbol 13-acetate 12-myristate [PMID 21331654]; urethane [PMID 28818685].
INHBC is in a complex with AHR; RORA.